MNXR194858: isocitrate dehydrogenase (NADP(+))

Reaction: IDH1 (MNXM1100238) + Fab ID7 (MNXM1137236) = Enzyme-ligand complex (MNXM162296)
Not balanced or not checked.
Compounds:
- IDH1 (MNXM1100238; sabiorkM:31254)
- Fab ID7 (MNXM1137236; sabiorkM:31536)
- Enzyme-ligand complex (MNXM162296; sabiorkM:29030)
EC numbers: 1.1.1.42 (isocitrate dehydrogenase (NADP(+)))

The same reaction in each source database:
- SABIO-RK 15413: IDH1 + Fab ID7 = Enzyme-ligand complex
